Caption: A three-layered PLCL scaffold fabricated by melt electrowriting (MEW) facilitates uterine repair and regeneration. Implantation of the scaffold into a severely injured mouse uterus promotes functional and structural recovery. Mechanistically, regeneration is mediated by integrin binding, which induces actin cytoskeleton reorganization and activates the YAP pathway. Subsequent M2 macrophage polarization establishes a pro-regenerative microenvironment. This process culminates in myofibroblasts activation, upregulation of α-SMA, and tissue regeneration
Paper: Functional restoration of uterine architecture and fertility via a 3D-printed biomimetic scaffold: The role of macrophage-driven immunomodulation. Qianqian Wei, et al. Mater Today Bio. 2026 Apr;37(NA). PMC12969655, F0
Pathway figure: Three-layered PLCL scaffold fabricated by melt electrowriting (MEW) facilitates uterine repair and regeneration
